Granisetron effect to reduce ABeta-related pathology in TgSwDI mice via CaMKII/CREB pathway
Granisetron alleviates Alzheimer’s disease pathology in TgSwDI mice through calmodulin-dependent protein kinase II/cAMP-response element binding protein pathway. Sweilem B. Al Rihani, et al. J Alzheimers Dis. ;72(4):1097-1117. PMC7183768, S1

Proposed mechanism of granisetron effect to reduce Aβ-related pathology in TgSwDI mice via CaMKII/CREB pathway.

Text mining of the figure suggests these Mus musculus genes: App, Cat2, Bdnf
